Organism: Saccharomyces cerevisiae S288C
Source: Gene Ontology annotations (SGD)

Targets (1):
- SEC9 (S000003241), Sec9p: target of protein serine/threonine kinase activity, direct assay, PMID 30305396

Protein: KIN1
Regulator gene: S000002529, serine/threonine protein kinase KIN1
